# Disc1-Immt complex

Organism: Mus musculus
Source: CORUM
Cell line: CAD cells
Purification: coimmunoprecipitation
Reference: PMID 20880836

Subunits (2):
- Disc1 (disrupted in schizophrenia 1): Disrupted in schizophrenia 1 homolog
- Immt (inner membrane protein, mitochondrial): MICOS complex subunit Mic60

